Pathway: GMP biosynthesis
Organism: Methanobrevibacter smithii (strain ATCC 35061 / DSM 861 / OCM 144 / PS)

Class: Purine metabolism

Sub-pathway: GMP from XMP (L-Gln route)
Step 1 of 1: GMP synthase [glutamine-hydrolyzing] subunit A, gene guaAA (Msm_0343), UniProt A5UK20, EC 6.3.5.2
  XMP + L-glutamine + ATP + H2O = GMP + L-glutamate + AMP + diphosphate + 2 H(+) [RHEA:11680]
  Function: Catalyzes the synthesis of GMP from XMP.
  Evidence for the pathway: by sequence model
